Targeting translation initiation bypasses signaling crosstalk mechanisms that maintain high MYC levels in colorectal cancer
Targeting translation initiation bypasses signaling crosstalk mechanisms that maintain high MYC levels in colorectal cancer. Armin Wiegering, et al. Cancer Discov. ;5(7):768-781. PMC5166973, Figure 7

Treatment with BEZ235 upregulates MYC via a FOXO/MAPK-dependent pathway (black blunt line, upper left part). Negative regulation of MYC levels via GSK3 or inhibitors of translation like PDCD4 and 4E-BPs is lost in CRC (dashed lines). Treatment with silvestrol reduces MYC expression by inhibition of the eIF4A (right lower part).

Possible Homo sapiens genes, matched automatically to the figure's text: MYC, PDCD4, EIF4E
